Left side:
- D-aspartate [D-aspartate(1−)] (inside): CHEBI:29990; formula C4H6NO4, charge -1; SMILES [NH3+][C@H](CC(=O)[O-])C(=O)[O-]
- sulfate (outside): CHEBI:16189; formula O4S, charge -2; SMILES O=S(=O)([O-])[O-]
Right side:
- D-aspartate [D-aspartate(1−)] (outside): CHEBI:29990; formula C4H6NO4, charge -1; SMILES [NH3+][C@H](CC(=O)[O-])C(=O)[O-]
- sulfate (inside): CHEBI:16189; formula O4S, charge -2; SMILES O=S(=O)([O-])[O-]
Reaction SMILES (left to right): [NH3+][C@H](CC(=O)[O-])C(=O)[O-].O=S(=O)([O-])[O-]>>[NH3+][C@H](CC(=O)[O-])C(=O)[O-].O=S(=O)([O-])[O-]
Status: approved, transport across a membrane, chemically balanced.

Enzymes curated in Swiss-Prot (8 proteins, 6 organisms):
- Homo sapiens (Human): SLC25A14, Brain mitochondrial carrier protein 1 (O95258; experimental; PMID:31356773); SLC25A30, Kidney mitochondrial carrier protein 1 (Q5SVS4; experimental; PMID:31356773)
- Macaca fascicularis (Crab-eating macaque) (Cynomolgus monkey): SLC25A30, Kidney mitochondrial carrier protein 1 (Q8HXE3; by similarity)
- Mus musculus (Mouse): Slc25a30, Kidney mitochondrial carrier protein 1 (Q9CR58; by similarity); Slc25a14, Brain mitochondrial carrier protein 1 (Q9Z2B2; by similarity)
- Rattus norvegicus (Rat): Slc25a30, Kidney mitochondrial carrier protein 1 (Q5PQM9; by similarity)
- Xenopus laevis (African clawed frog): slc25a30, Kidney mitochondrial carrier protein 1 (Q6GQ22; by similarity)
- Xenopus tropicalis (Western clawed frog) (Silurana tropicalis): slc25a30, Kidney mitochondrial carrier protein 1 (Q5XGI1; by similarity)

Literature: PMID:31356773

These participants make up RHEA:73399: D-aspartate(in) + sulfate(out) = D-aspartate(out) + sulfate(in)
Specific form of: a dicarboxylate(in) + sulfate(out) = a dicarboxylate(out) + sulfate(in) (RHEA:76595)
